Drug: Belagenpumatucel-L (USAN)
KEGG drug D06563
Also called: Lucanix (TN)

Properties
  Type: Cellular therapy product

Efficacy
  Antineoplastic

Targets
  TGFB2

Pathways of the targets
  Cytokine-cytokine receptor interaction (hsa04060)
  TGF-beta signaling pathway (hsa04350)
  Pathways in cancer (hsa05200)

Classification
  Target-based classification of drugs > Signaling molecules and receptors > Cytokines > Transforming growth factors (RSTK-binding) > TGFB2

Comment
  Allogeneic vaccine cocktail of TGF-beta blocked, whole non-small cell lung cancer tumor cells.
  Cell therapy treatment of non-small cell lung cancer

Cross-references
  PubChem: 47208219
